Subunit: CASK
Organism: Homo sapiens

Complexes listed under this subunit:
- CASK, PPFIA2 [PDB; PDB:3tac]
- CASK x3, NRXN1 x3 [PDB; PDB:6nid]
- CASK-MINT complex: CASK, APBA1, APBA2 [Compleat; PMID 9753324]
- LIN2-LIN7 complex: LIN7A, CASK [CORUM, Compleat; PMID 11865057]
- CASK x2 [PDB; PDB:3c0h, PDB:8y68, PDB:3c0g, PDB:1kwa, PDB:7oaj, PDB:7oal, PDB:7oak, PDB:7oai]
- LIN-10-LIN-2-LIN-7 complex, LIN7A variant: LIN7A, CASK, APBA1 [ComplexPortal; PMID 15863617, 10846156, 14755292]
- LIN-10-LIN-2-LIN-7 complex, LIN7B variant: CASK, APBA1, LIN7B [ComplexPortal; PMID 15863617, 10846156, 14755292]